Organism: Homo sapiens
Source: CORUM
Cell line: HEK293T cells
Purification: anti tag coimmunoprecipitation
Reference: PMID 17707232

Subunits (3):
- KIF11 (kinesin family member 11): Kinesin-like protein KIF11
- KAT2B (lysine acetyltransferase 2B): Histone acetyltransferase KAT2B
- MYSM1 (Myb like, SWIRM and MPN domains 1): Deubiquitinase MYSM1

Complex: KAT2B-KIF11-MYSM1 complex
ChIP data indicate that the 2A-DUB complex, with the consequent alteration of uH2A status, participates in the initiation and likely the elongation steps of androgen/AR-induced gene activation.
Synonyms: 2A-DUB complex
Functions: histone acetyltransferase activity; DNA-templated transcription initiation; DNA-templated transcription elongation; histone H2A deubiquitinase activity
